TRADD: innate immunity interactions
Curated in InnateDB. Organism: Homo sapiens.

Complex of 3 interactors (physical association). anti tag coimmunoprecipitation, epithelial cell, embryonic kidney cell line, PMID 21183682
Complex of 3 interactors (physical association). anti tag coimmunoprecipitation, kidney cell line, PMID 10356400
Complex of 4 interactors (physical association). anti bait coimmunoprecipitation, epithelial cell, lung cancer cell line, PMID 22421964
Complex of 5 interactors (physical association). anti tag coimmunoprecipitation, epithelial cell, connective tissue, PMID 12887920
Complex of 5 interactors (physical association). coimmunoprecipitation, monocyte, histiocytic lymphoma cell, PMID 15357952
Complex of 6 interactors (physical association). anti tag coimmunoprecipitation, epithelial cell, connective tissue, PMID 12887920
Complex of 8 interactors (physical association). anti bait coimmunoprecipitation, epithelial cell, lung cancer cell line, PMID 22421964
FADD interacts with TRADD (physical association). two hybrid, PMID 11464215; two hybrid, PMID 8565075; two hybrid, PMID 12107169; two hybrid, PMID 15761471; two hybrid, PMID 11112409; coimmunoprecipitation, PMID 12796506
IKBKG physically interacts with TRADD (physical interaction). coimmunoprecipitation, epithelial cell, cervical cancer cell line, PMID 17702576
TRADD interacts with FADD (physical association). experimental interaction detection, PMID 8565075; anti tag coimmunoprecipitation, epithelial cell, embryonic kidney cell line, PMID 21183682; affinity chromatography technology, PMID 8565075; affinity chromatography technology, PMID 12911633; affinity chromatography technology, PMID 21724995; affinity chromatography technology, PMID 12796506; affinity chromatography technology, PMID 24686082; anti tag coimmunoprecipitation, PMID 23955153
TRADD interacts with TANK (physical association). anti bait coimmunoprecipitation, epithelial cell, cervical cancer cell line, PMID 21419663
TRADD interacts with TNF (physical association). anti tag coimmunoprecipitation, epithelial cell, connective tissue, PMID 12887920; pull down, epithelial cell, cervical cancer cell line, PMID 19287455; affinity chromatography technology, PMID 12753742; affinity chromatography technology, PMID 15485837; affinity chromatography technology, PMID 12887920; affinity chromatography technology, PMID 20005846; affinity chromatography technology, PMID 16603398; affinity chromatography technology, PMID 23732909; affinity chromatography technology, PMID 24980434; pull down, PMID 23955153
TRADD interacts with TRAF2 (physical association). anti tag coimmunoprecipitation, kidney cell line, PMID 18439848; anti tag coimmunoprecipitation, kidney cell line, PMID 11479302; pull down, PMID 10911999; two hybrid, PMID 8565075; two hybrid, PMID 9020361; coimmunoprecipitation, PMID 8702708; coimmunoprecipitation, PMID 12796506
TRADD physically interacts with CASP8 (physical interaction; CASP8 dna). coimmunoprecipitation, monocyte, histiocytic lymphoma cell, PMID 17047155; coimmunoprecipitation, T cell, T-lymphocyte cell line, PMID 15173123
TRADD physically interacts with DAB2IP (physical interaction). coimmunoprecipitation, endothelial cell, EAhy 926 cell, PMID 15310755
TRADD physically interacts with MAVS (physical interaction). coimmunoprecipitation, kidney cell line, PMID 18439848
TRADD physically interacts with Mavs (physical interaction). anti tag coimmunoprecipitation, kidney cell line, PMID 18439848
TRADD physically interacts with OPTN (physical interaction). coimmunoprecipitation, epithelial cell, cervical cancer cell line, PMID 17702576
TRADD physically interacts with RIPK1 (physical interaction). anti tag coimmunoprecipitation, kidney cell line, PMID 16603398; two hybrid, PMID 8612133
TRADD physically interacts with SH3KBP1 (physical interaction). anti tag coimmunoprecipitation, T cell, T-lymphoblastic leukemia cell line, PMID 15707590
TRADD physically interacts with TNFRSF1A (physical interaction). pull down, PMID 8621670; coimmunoprecipitation, T cell, T-lymphocyte cell line, PMID 15173123; coimmunoprecipitation, neutrophil, blood, PMID 15115707; unspecified method, PMID 9916731; coimmunoprecipitation, PMID 11684708; gst pull down, T cell, T-lymphocyte cell line, PMID 12721308; coimmunoprecipitation, epithelial cell, cervical cancer cell line, PMID 15465831; coimmunoprecipitation, endothelial cell, EAhy 926 cell, PMID 15310755; coimmunoprecipitation, T cell, T-lymphocyte cell line, PMID 10795740; two hybrid, PMID 8565075; coimmunoprecipitation, PMID 15247912; two hybrid, PMID 7758105; affinity chromatography technology, PMID 11226577
TRADD physically interacts with TRAF1 (physical interaction). anti tag coimmunoprecipitation, kidney cell line, PMID 18439848
TRADD physically interacts with TRPC4AP (physical interaction). anti tag coimmunoprecipitation, kidney cell line, PMID 14585990; gst pull down, fibroblast, kidney cell line, PMID 14585990
TRAF3 physically interacts with TRADD (physical interaction). anti tag coimmunoprecipitation, kidney cell line, PMID 18439848